MNXR177854: cis-methoxy-meroacyl transferase

Reaction: cis-methoxy-meroacyl-pks13 = cis-methoxy-meroacyl-pks13-ks
Not balanced or not checked.
Compounds:
- cis-methoxy-meroacyl-pks13 (MNXM499518; seedM:cpd28471), C59H115O2*, charge 0, SMILES [*]C(=O)CCCCCCCCCCCCCCCCCC1CC1CCCCCCCCCCCCCCCCC(OC)C(C)CCCCCCCCCCCCCCCCCC
- cis-methoxy-meroacyl-pks13-ks (MNXM499519; seedM:cpd28472)
EC numbers: 2.1.1.-

The same reaction in each source database:
- ModelSEED rxn26694 (cis-methoxy-meroacyl transferase; RXN1G-697.c): cis-methoxy-meroacyl-pks13 = cis-methoxy-meroacyl-pks13-ks
